# EM-TBPC
Type: synthetic organic

Targets:
1. mGlu1 receptor [Grm1] (allosteric modulator, negative, selective; pIC50 6.9; rat; PMID 12509432)
2. mGlu1 receptor [Grm1] (allosteric modulator, negative, selective; pKi 7.8; rat; PMID 12509432)